genistin
Rattus norvegicus, Comparative Toxicogenomics Database, MeSH C040641

Genistin results in increased expression of mRNA:
- Ache, Prima1 (PMID 27019979)

Interactions in context:
- genistin results in increased expression of and results in increased activity of ACHE protein (PMID 27019979)
- [Genistein co-treated with daidzein co-treated with glycitin co-treated with genistin co-treated with daidzin co-treated with glycitein] results in decreased expression of CYP11A1 mRNA (PMID 28964809)
- [Genistein co-treated with daidzein co-treated with glycitin co-treated with genistin co-treated with daidzin co-treated with glycitein] results in increased expression of DNMT1 mRNA (PMID 28964809)
- [Genistein co-treated with daidzein co-treated with glycitin co-treated with genistin co-treated with daidzin co-treated with glycitein] results in increased expression of DNMT3A mRNA (PMID 28964809)
- [Genistein co-treated with daidzein co-treated with glycitin co-treated with genistin co-treated with daidzin co-treated with glycitein] results in increased expression of ESR2 mRNA (PMID 28964809)
- [Genistein co-treated with daidzein co-treated with glycitin co-treated with genistin co-treated with daidzin co-treated with glycitein] results in decreased expression of HSD3B1 mRNA (PMID 28964809)
- Decitabine inhibits the reaction [[Genistein co-treated with daidzein co-treated with glycitin co-treated with genistin co-treated with daidzin co-treated with glycitein] results in decreased expression of NR5A1 mRNA] (PMID 28964809)
- [Genistein co-treated with daidzein co-treated with glycitin co-treated with genistin co-treated with daidzin co-treated with glycitein] results in decreased expression of NR5A1 mRNA (PMID 28964809)
- [Genistein co-treated with daidzein co-treated with glycitin co-treated with genistin co-treated with daidzin co-treated with glycitein] results in decreased expression of NR5A1 protein (PMID 28964809)
- [Genistein co-treated with daidzein co-treated with glycitin co-treated with genistin co-treated with daidzin co-treated with glycitein] results in increased methylation of NR5A1 promoter (PMID 28964809)
- [Genistein co-treated with daidzein co-treated with glycitin co-treated with genistin co-treated with daidzin co-treated with glycitein] results in decreased expression of STAR mRNA (PMID 28964809)
- [Genistein co-treated with daidzein co-treated with glycitin co-treated with genistin co-treated with daidzin co-treated with glycitein] results in decreased expression of STAR protein (PMID 28964809)

Effects on cell and tissue processes:
- [Genistein co-treated with daidzein co-treated with glycitin co-treated with genistin co-treated with daidzin co-treated with glycitein] affects estrus, in Vagina (PMID 28964809)
- [Genistein co-treated with daidzein co-treated with glycitin co-treated with genistin co-treated with daidzin co-treated with glycitein] affects metestrus, in Vagina (PMID 28964809)
- [Genistein co-treated with daidzein co-treated with glycitin co-treated with genistin co-treated with daidzin co-treated with glycitein] results in decreased positive regulation of estradiol secretion, in Serum (PMID 28964809)
- [Genistein co-treated with daidzein co-treated with glycitin co-treated with genistin co-treated with daidzin co-treated with glycitein] results in decreased positive regulation of estradiol secretion, in Granulosa Cells, Cells, Cultured (PMID 28964809)
- [Genistein co-treated with daidzein co-treated with glycitin co-treated with genistin co-treated with daidzin co-treated with glycitein] results in decreased positive regulation of progesterone secretion, in Granulosa Cells, Cells, Cultured (PMID 28964809)
